A lipid-related gene of Mus musculus (LIPID MAPS Proteome Database).

EC Number: 3.5.1.23
Biophysicochemical Properties: pH dependence: Optimum pH is 8.0. {ECO:0000269 PubMed:12783875};
Catalytic Activity: N-acylsphingosine + H(2)O = a carboxylate + sphingosine.
Enzyme Regulation: Inhibited by sphingosine. Inhibited by Mn(2+), Zn(2+), and Cu(2+) in a dose-dependent manner. Slightly activated by Ca(2+) in a dose-dependent manner. {ECO:0000269 PubMed:12783875}.
Function: Hydrolyzes the sphingolipid ceramide into sphingosine and free fatty acid at an optimal pH of 8.0. Has a highly restricted substrate specificity for the natural stereoisomer of ceramide with D-erythro-sphingosine but not D-ribo- phytosphingosine or D-erythro-dihydrosphingosine as a backbone. May have a role in regulating the levels of bioactive lipids ceramide and sphingosine 1-phosphate, as well as complex sphingolipids. {ECO:0000269 PubMed:12783875}.
Similarity: Belongs to the alkaline ceramidase family. {ECO:0000305}.
Subcellular Location: Endoplasmic reticulum membrane {ECO:0000269 PubMed:12783875}; Multi-pass membrane protein {ECO:0000269 PubMed:12783875}.
Tissue Specificity: Highly expressed in skin. Weakly or not expressed in other tissues. {ECO:0000269 PubMed:12783875}.
KEGG pathways: Sphingolipid metabolism
BioCyc pathways: sphingosine and sphingosine-1-phosphate metabolism
Reactome pathways: Sphingolipid de novo biosynthesis
GO function: ceramidase activity (IDA); dihydroceramidase activity (IEA)
GO process: cellular response to calcium ion (IEA); ceramide catabolic process (IDA); keratinocyte differentiation (IEA); regulation of lipid metabolic process (IDA); response to alkaline pH (IEA); sphingolipid metabolic process (IDA); sphingosine biosynthetic process (IEA)
GO component: endoplasmic reticulum (IDA); integral component of membrane (IEA)
Domains: Ceramidase

Together, these records describe Acer1, alkaline ceramidase 1 (Mus musculus).